Energy and biosynthetic metabolism
Effects of Interferons and Viruses on Metabolism. Stephanie Deborah Fritsch, et al. Front Immunol. 2016;7:630. PMC5174094, Figure 1

Energy and biosynthetic metabolism. Glucose is taken up and metabolized in the cytoplasm to pyruvate in a process called glycolysis. Pyruvate is then transported into the mitochondria and oxidized into acetyl coenzyme A (acetyl-CoA), which enters the tricarboxylic acid (TCA) cycle. The molecules NADH and FADH2 produced until this point are the inputs for the electron transport chain. Another important energy source are fatty acids, whose oxidation delivers acetyl-coA. Aerobic glycolysis takes place in proliferating (and cancer) cells and describes the phenomenon of increased glucose uptake and glycolysis with the subsequent production of lactate. Glutamine is another carbon source that can be transformed to αKG and, therefore, enters the TCA cycle. Glutamine can also be used as nitrogen donor in the hexosamine pathway, which requires F6P and is important for N-glycosylation of proteins. G6P can feed into the pentose phosphate pathway, which is important for the production of nucleotides and NADPH. Mitochondrial citrate can enter the cytoplasm and feeds into de novo fatty acid synthesis. For further details consult the text.

Possible Homo sapiens genes, matched automatically to the figure's text: WDTC1, ACLY, AIP
